# ETV3 (ETS variant transcription factor 3)

Organism: Homo sapiens
Source: CollecTRI
Content: signed transcription factor to target gene interactions collected from curated and text-mined resources

Repressed targets (12):
- ERF (ETS2 repressor factor): NTNU curated (sign from the factor's usual mode); PMID 17525531
- MYC (MYC proto-oncogene, bHLH transcription factor): GOA; PMID 12007404
- NFKB1 (nuclear factor kappa B subunit 1): TRRUST; PMID 18025162
- MMP1 (matrix metallopeptidase 1): ExTRI, NTNU curated, TRRUST; PMID 10913304
- DDX20 (DEAD-box helicase 20): SIGNOR; PMID 22028472
- KRAS (KRas proto-oncogene, GTPase): ExTRI (sign from the factor's usual mode); PMID 12007404
- MYB (MYB proto-oncogene, transcription factor): GOA; PMID 12007404
- ETV3 (ETS variant transcription factor 3): SIGNOR; PMID 22028471
- FGF2 (fibroblast growth factor 2): ExTRI (sign from the factor's usual mode); PMID 10913304
- RELA (RELA proto-oncogene, NF-kB subunit): TRRUST; PMID 18025162
- CDK1 (cyclin dependent kinase 1): ExTRI, GOA, NTNU curated; PMID 12007404, 17525531
- DUSP6 (dual specificity phosphatase 6): SIGNOR; PMID 22028473
